MNXR196558: reaction in the MetaNetX namespace

Reaction: 1-hydroxyneurosporene (MNXM1364475) + a reduced two electron carrier (MNXM36) + O2 (MNXM735438) = demethylspheroidene (MNXM1371489) + Acceptor (MNXM8975) + 2 H2O (WATER)
Not balanced or not checked.
Compounds:
- 1-hydroxyneurosporene (MNXM1364475; metacycM:CPD-11463), C40H60O, charge 0, SMILES CC(C)=CCC/C(C)=C/C=C/C(C)=C/C=C/C(C)=C/C=C/C=C(C)/C=C/C=C(\C)CC/C=C(\C)CCCC(C)(C)O
- a reduced two electron carrier (MNXM36; metacycM:Donor-H2), H4*, charge 0, SMILES [H][*]([H])([H])[H]
- O2 (MNXM735438; chebi:15379), O2, charge 0, SMILES O=O
- demethylspheroidene (MNXM1371489; metacycM:CPD-11464), C40H58O, charge 0, SMILES CC(C)=CCC/C(C)=C/C=C/C(C)=C/C=C/C(C)=C/C=C/C=C(C)/C=C/C=C(\C)CC/C=C(C)/C=C/CC(C)(C)O
- Acceptor (MNXM8975; keggC:C00028)
- H2O (WATER; mnx:WATER), H2O, charge 0, SMILES [H]O[H]
EC numbers: 1.14.99.M7

The same reaction in each source database:
- MetaCyc RXN-10666: 1-hydroxyneurosporene + dioxygen + a reduced two electron carrier => demethylspheroidene + 2 H2O + an oxidized electron carrier
